Ash2l (MGI:MGI:1344416)
GO-CAM causal activity model. Organism: Mus musculus.

Annotated activities:
- Ash2l acts causally upstream of or within positive regulation of transcription by RNA polymerase II [PMID 20463296]
- Ash2l acts causally upstream of or within DNA damage response [PMID 17500065]
- Ash2l has protein binding; input Tbx1 [PMID 20463296]
Other statements:
- Ash2l (located in nucleus) [PMID 17500065]
- Ash2l (part of histone methyltransferase complex) [PMID 17500065]